L-valine biosynthesis in Caldicellulosiruptor bescii (strain ATCC BAA-1888 / DSM 6725 / KCTC 15123 / Z-1320) (Anaerocellum thermophilum)

Class: Amino-acid biosynthesis

Sub-pathway: L-valine from pyruvate
Step 2 of 4: Ketol-acid reductoisomerase (NADP(+)), gene ilvC (Athe_0504), UniProt B9MNV1, EC 1.1.1.86
  (2R)-2,3-dihydroxy-3-methylbutanoate + NADP(+) = (2S)-2-acetolactate + NADPH + H(+) [RHEA:22068]
  (2R,3R)-2,3-dihydroxy-3-methylpentanoate + NADP(+) = (S)-2-ethyl-2-hydroxy-3-oxobutanoate + NADPH + H(+) [RHEA:13493]
  Cofactors: Mg(2+)
  Function: Involved in the biosynthesis of branched-chain amino acids (BCAA). Catalyzes an alkyl-migration followed by a ketol-acid reduction of (S)-2-acetolactate (S2AL) to yield (R)-2,3-dihydroxy-isovalerate. In the isomerase reaction, S2AL is rearranged via a Mg-dependent methyl migration to produce 3-hydroxy-3-methyl-2-ketobutyrate (HMKB). In the reductase reaction, this 2-ketoacid undergoes a metal-dependent reduction by NADPH to yield (R)-2,3-dihydroxy-isovalerate.
  Evidence for the pathway: by sequence model
Step 3 of 4: Dihydroxy-acid dehydratase, gene ilvD (Athe_0665), UniProt B9MPM8, EC 4.2.1.9
  (2R)-2,3-dihydroxy-3-methylbutanoate => 3-methyl-2-oxobutanoate + H2O [RHEA:24809]
  (2R,3R)-2,3-dihydroxy-3-methylpentanoate => (S)-3-methyl-2-oxopentanoate + H2O [RHEA:27694]
  Cofactors: [2Fe-2S] cluster, Mg(2+)
  Evidence for the pathway: by sequence model
